# rsd regulon

Organism: Escherichia coli str. K-12 substr. MG1655
Source: Abasy Atlas

Repressed targets (1):
- rpoD (b3067), RNA polymerase, sigma 70 (sigma D) factor: weak evidence

Regulator gene: b3995, regulator of sigma D
